PLAGL1: innate immunity interactions
Curated in InnateDB. Organism: Homo sapiens.

PPARG interacts with PLAGL1 (physical association; PPARG dna). chromatin immunoprecipitation assay, epithelial cell, colorectal adenocarcinoma cell line, PMID 21151932